Possible Homo sapiens genes, matched automatically to the figure's text: IRF9, STAT2, STAT1

Caption: JEV infection impairs the development of organoids by targeting hNPCs, astrocytes, and outer radial glia cells. JEV was recognized by RIG-I after infection, and then ISG15 was independently associated with the expression of IFN-β. IRF9 cooperates with p-STAT1 to induce the expression of ISGs to inhibit JEV infection
Paper: Differential antiviral immunity to Japanese encephalitis virus in developing cortical organoids. Boya Zhang, et al. Cell Death Dis. 2018 Jul;9(7):719. PMC6006338, F5
Pathway figure: Differential antiviral immunity to Japanese encephalitis virus in developing cortical organoids
